7,2'-dihydroxy-4',5'-methylenedioxyisoflavan (cpd34113) in ModelSEED biochemistry

formula C16H14O5, charge 0, mass 286.284; SMILES Oc1ccc2c(c1)OC[C@@H](c1cc3c(cc1O)OCO3)C2; InChIKey CSVCGRYSLOYOMZ-JTQLQIEISA-N

MetaCyc CPD-17502

Formed in:
- NADPH + H+ + (-)-Maackiain <=> NADP + 7,2'-dihydroxy-4',5'-methylenedioxyisoflavan (rxn41156)
Consumed in:
- 2 NADPH + O2 + 2 H+ + 7,2'-dihydroxy-4',5'-methylenedioxyisoflavan => H2O + 2 NADP + 10,2'-dihydroxy-4',5'-methylenedioxy-isoflav-8-ene-7-one (rxn45824)